Organism: Homo sapiens

Regulation collected from pathway and interaction resources:
- AGER (Advanced glycation end product-specific receptor) acts on [this gene product] [Cellinker; PMID 32589946]
- IL20RA (Interleukin-20 receptor subunit alpha) acts on [this gene product] [Cellinker; PMID 32589946]
- MMRN2 (Multimerin-2) acts on [this gene product] [ICELLNET, connectomeDB2020; PMID 28671670]
- NCAM1 (Neural cell adhesion molecule 1) acts on [this gene product] [Cellinker; PMID 32589946]

Intercellular roles and location: adhesion, cell adhesion, cell surface, extracellular, plasma membrane, plasma membrane transmembrane, receptor, transmembrane, transmembrane predicted

Target: CLEC14A
Identifier: Q86T13
Protein name: C-type lectin domain family 14 member A